calendate biosynthesis

Organisms with evidence: Calendula officinalis
Source: PlantCyc 17.0

Steps:
1. a [glycerolipid]-linoleate + dioxygen + a reduced two electron carrier => a [glycerolipid]-calendate + H2O + an oxidized electron carrier (EC 1.14.19.14; RXN-8411)
   enzyme: (8,11)-linoleoyl desaturase [Calendula officinalis], encoded by FADX-1, FADX-2; evidence: PMID 11067856. Note: Two cDNAs FADX-1 and FADX-2 were isolated from C. officinalis. The expressions of the two cDNAs are seed-specific. FADX-1 and FADX-2 both were shown, by ectopic expression, to convert linoleic acid to calendic acid.

Genes (2): FADX-1, FADX-2

Identifier: PWY-5373
Pathway class: Conjugated Fatty Acid Biosynthesis
Expected taxonomic range: Magnoliopsida
References: PMID 12383261, 11067856, 11161042

Summary:
Seed oils of a few plant species are enriched in conjugated fatty aids, fatty acids containing conjugated or non-methylene-interrupted double bonds. These conjugated double bonds are introduced by "conjugases", divergent forms of FAD2 (oleic acid desaturase). Conjugases modify an existing double bond to produce the conjugated double bonds with or without introducing a new double bond. They use fatty acids bound to phosphatidylcholine as substrates, as has been shown for FAD2 enzymes. Because conjugated double bonds have high rates of oxidation, seed oils rich in conjugated double bonds are used commercially as drying agents in paints and varnishes. Calendic acid (18:3Δ8trans,10trans,12cis) is a conjugated form of linolenic acid (18:3Δcis9,cis12,cis15). It is a major fatty acid component of the seed oil of Calendula officinalis, accounting for 50-60% (w/w) of the seed oil. Calendic acid is derived from linoleic acid (18:2Δcis9,cis12) by a fatty acid conjugase which converts a cis Δ9 double bond into a conjugated trans-trans double bond system.
